INCA1 (Homo sapiens): relations recorded in PhosphoSitePlus

INCA1 has its phosphorylation controlled by CDK2 [PMID 15159402].